Organism: Escherichia coli O17:K52:H18 (strain UMN026 / ExPEC)

Sub-pathway: D-glyceraldehyde 3-phosphate and acetaldehyde from 2-deoxy-alpha-D-ribose 1-phosphate
Step 1 of 2: Phosphopentomutase, gene deoB (ECUMN_5007), UniProt B7NH51, EC 5.4.2.7
  2-deoxy-alpha-D-ribose 1-phosphate = 2-deoxy-D-ribose 5-phosphate [RHEA:27658]
  alpha-D-ribose 1-phosphate = D-ribose 5-phosphate [RHEA:18793]
  Cofactors: Mn(2+)
  Location: Cytoplasm
  Evidence for the pathway: by sequence model
Step 2 of 2: Deoxyribose-phosphate aldolase, gene deoC (ECUMN_5005), UniProt B7NH49, EC 4.1.2.4
  2-deoxy-D-ribose 5-phosphate = D-glyceraldehyde 3-phosphate + acetaldehyde [RHEA:12821]
  Location: Cytoplasm
  Function: Catalyzes a reversible aldol reaction between acetaldehyde and D-glyceraldehyde 3-phosphate to generate 2-deoxy-D-ribose 5-phosphate.
  Evidence for the pathway: by sequence model

Pathway: 2-deoxy-D-ribose 1-phosphate degradation (carbohydrate degradation) in Escherichia coli O17:K52:H18 (strain UMN026 / ExPEC).
